MNXR134026: reaction in the MetaNetX namespace

Reaction: N-Succinyl-D-alanine = N-Succinyl-L-alanine
Not balanced or not checked.
EC numbers: 5.1.1

The same reaction in each source database:
- SABIO-RK 9816: N-Succinyl-L-alanine = N-Succinyl-D-alanine
